Organism: Homo sapiens

Complexes listed under this subunit:
[this subunit] x4 [PDB; PDB:9f78, PDB:9f77, PDB:6fhu, PDB:7mwl, PDB:6fap, PDB:4qf2, PDB:4qbm, PDB:4q6f]

Subunit: BAZ2A